# dTDP-acarviose-7-phosphate <=> Acarbose 7IV-phosphate
KEGG reaction R11248

Equation
dTDP-acarviose-7-phosphate <=> Acarbose 7IV-phosphate

Compounds
  Acarbose 7IV-phosphate (C21156, C25H44NO21P)
  dTDP-acarviose-7-phosphate (C21208, C23H38N3O21P3)

Substrate-product pairs
  Acarbose 7IV-phosphate / dTDP-acarviose-7-phosphate (RC02748)

Pathways
  Acarbose and validamycin biosynthesis (map00525)
  Metabolic pathways (map01100)
  Biosynthesis of secondary metabolites (map01110)

Modules
  Acarbose biosynthesis, sedoheptulopyranose-7P => acarbose (M00814)

Comment
  unclear reaction
